iRC1080: Glutathione metabolism
Organism: Chlamydomonas reinhardtii
5 reactions and 3 genes.

- AMP + Oxidized glutathione + H+ + Sulfite <-> Adenosine 5'-phosphosulfate + 2 Reduced glutathione in the chloroplast. AMP,sulfite:glutathione-disulfide oxidoreductase (adenosine-5'-phosphosulfate-forming), chloroplast (EC 1.8.4.9), encoded by CRv4_Au5_s12_g3413_t1. Rhea 14143, 14142; KEGG R05717; MetaNetX MNXR100441.
- Oxidized glutathione + Protein dithiol <-> 2 Reduced glutathione + Protein disulfide in the chloroplast. Glutathione:protein-disulfide oxidoreductase (EC 1.8.4.2), encoded by CRv4_Au5_s6_g12841_t1. KEGG R03915; MetaNetX MNXR100445.
- AMP + Oxidized glutathione + H+ + Sulfite <-> Adenosine 5'-phosphosulfate + 2 Reduced glutathione in the mitochondria. AMP,sulfite:glutathione-disulfide oxidoreductase (adenosine-5'-phosphosulfate-forming), mitochondria (EC 1.8.4.9), encoded by CRv4_Au5_s12_g3413_t1. Rhea 14143, 14142; KEGG R05717; MetaNetX MNXR100441.
- AMP + Oxidized glutathione + H+ + Sulfite <-> Adenosine 5'-phosphosulfate + 2 Reduced glutathione in the cytosol. AMP,sulfite:glutathione-disulfide oxidoreductase (adenosine-5'-phosphosulfate-forming), cytosol (EC 1.8.4.9), encoded by CRv4_Au5_s12_g3413_t1. Rhea 14143, 14142; KEGG R05717; MetaNetX MNXR100441.
- 2 Reduced glutathione + Hydrogen peroxide -> Oxidized glutathione + 2 H2O in the cytosol. Glutathione peridoxase (EC 1.11.1.9), encoded by CRv4_Au5_s3_g11094_t1. Rhea 16833, 16836; KEGG R00274; MetaNetX MNXR100446.